One subsystem of Published model iSS724, a genome-scale metabolic model of an organism that the file does not name: 1 reaction.
The model file names no subsystems; reactions are grouped by the subsystem or pathway that their identifiers have in BiGG, VMH, KEGG or MetaCyc, so a group may be only a fragment of its pathway.

reaction | equation | compartment | EC | gene rule | PMID
Glutamine synthetase | GLU + NH3 + ATP C10H12N5O13P3 => ADP + GLN + PI | cytoplasm | 6.3.1.2 | - | -

Subsystem: Glutamate metabolism